FabR regulon
Hahella chejuensis KCTC 2396, RegPrecise 3

Biological process: Fatty acid biosynthesis
Effector: Unsaturated acyl-ACP; Unsaturated acyl-CoA
Regulator family: TetR
Regulator locus tag: HCH_04936
Regulog: FabR - Oceanospirillales/Alteromonadales
Regulator type: Transcription factor
Regulation mode: repressor
Size: 1 genes in 1 operons
Method: comparative genomics reconstruction; positions are relative to the first gene's start codon

Regulated operons:
Operon OLE1
  Site: AGCGTACACTTGTACGCT at -51 (score 6.4)
  OLE1 (HCH_00568): Fatty acid desaturase (EC 1.14.19.1)
